PLOD2 (Homo sapiens): relations recorded in Comparative Toxicogenomics Database
This database curates links between chemicals and genes. Its gene-to-gene pairs are inferred by rule, often only because both genes are linked to the same chemical, so the cited papers may not show a direct effect.

PLOD2 has its expression controlled by ESR2 [PMID 20404318]; HIF1A [PMID 23423382]; NOG [PMID 27188386]; TGFB1 [PMID 30165855].
PLOD2 is affected by 17beta-estradiol [PMID 14699072, 19484750, 20106945, 20404318, 30165855, 32622090]; 17beta-hydroxy-5alpha-androstan-3-one [PMID 29581250]; 5-fluorouracil [PMID 15352031, 16557594]; Arsenic [PMID 32525701]; Bisphenol B [PMID 34186270]; CGP 52608 [PMID 28238834]; Copper [PMID 20971185, 24690739]; Enterolactone [PMID 19167446]; Lactic Acid [PMID 30851411]; Resveratrol [PMID 19167446]; Salinomycin [PMID 19682730]; Selenium [PMID 19244175]; Tanshinone I [PMID 15849732]; Tungsten carbide [PMID 20105288]; Vitamin E [PMID 19244175]; Yessotoxin [PMID 30679557]; acrylamide [PMID 32763439]; aflatoxin B1 [PMID 19770486, 27153756, 30157460, 33354967]; aflatoxin M1 [PMID 30928695]; all-trans-retinoic acid [PMID 17138961, 21934132]; aristolochic acid A [PMID 33212167]; benzo[a]pyrene [PMID 19770486, 27901495, 32234424]; beta-naphthoflavone [PMID 32858204]; bexarotene [PMID 17178900]; bisphenol A [PMID 29275510, 30903817, 31601247, 33243503, 34186270, 34947998 and 1 more].
PLOD2 is affected by bisphenol F [PMID 34186270]; butan-1-ol [PMID 29432896]; cadmium sulfate [PMID 12064557, 14676411]; chloropicrin [PMID 26352163, 28476498]; cisplatin [PMID 27392435]; cobalt atom [PMID 20105288]; cobalt dichloride [PMID 19376846, 20105288]; copper(II) sulfate [PMID 19549813]; coumestrol [PMID 19167446]; cyclosporin A [PMID 19770486, 20106945, 21632981, 25562108, 27989131]; dexamethasone [PMID 25047013]; dicrotophos [PMID 28302478]; dioxygen [PMID 20042640, 23423382, 24236059, 26516004]; disulfiram [PMID 24690739]; dorsomorphin [PMID 27188386]; doxorubicin [PMID 29803840]; entinostat [PMID 26272509, 27188386]; enzalutamide [PMID 29581250]; ethanol [PMID 15997088, 23378141, 29432896]; ethyl methanesulfonate [PMID 23649840]; folic acid [PMID 23378141]; fonofos [PMID 22847954]; fulvestrant [PMID 31601247]; isoniazide [PMID 15997088]; ivermectin [PMID 32959892].
PLOD2 is affected by medroxyprogesterone acetate [PMID 20843944]; mercury dibromide [PMID 26272509, 27188386]; methyl methanesulfonate [PMID 23649840]; methylmercury chloride [PMID 23179753, 26272509, 27188386]; mifepristone [PMID 17584828]; nickel atom [PMID 24768652]; panobinostat [PMID 26272509, 27188386]; paracetamol [PMID 15997088]; parathion [PMID 22847954]; phenylmercury acetate [PMID 26272509, 27188386]; protein kinase inhibitor [PMID 28003376]; quercetin [PMID 21632981]; sunitinib [PMID 31533062]; temozolomide [PMID 31758290]; terbufos [PMID 22847954]; testosterone enanthate [PMID 17440010]; torkinib [PMID 30679557]; trichostatin A [PMID 24935251, 26272509, 27188386]; triclosan [PMID 30510588]; tris(2-butoxyethyl) phosphate [PMID 29024780]; valproic acid [PMID 23179753, 24383497, 24935251, 25979313, 26272509, 27188386 and 1 more]; vandetanib [PMID 16052530]; vorinostat [PMID 26272509, 27188386]; zoledronic acid [PMID 24714768].
PLOD2 is in a complex with RORA.